Fdx1 (MGI:MGI:103224)
GO-CAM causal activity model. Organism: Mus musculus.

Annotated activities:
- Fdx1 acts causally upstream of or within cellular response to cAMP [direct assay: PMID 7495857]
- Fdx1 acts causally upstream of or within cellular response to forskolin [direct assay: PMID 7495857]
Other statements:
- Fdx1 (located in mitochondrion (part of brain)) [high throughput direct assay: PMID 14651853]
- Fdx1 (located in mitochondrion (part of heart)) [high throughput direct assay: PMID 14651853]
- Fdx1 (located in mitochondrion (part of liver)) [high throughput direct assay: PMID 14651853]
- Fdx1 (located in mitochondrion (part of metanephros)) [high throughput direct assay: PMID 14651853]
- Fdx1 (located in mitochondrion) [high throughput direct assay: PMID 18614015]